CHUK,MAP3K14,MAP3K1 Complex

Organism: Homo sapiens

Subunits:
Mitogen-activated protein kinase kinase kinase 1 (MAP3K1, UniProt Q13233), EC 2.7.11.25. Component of a protein kinase signal transduction cascade. Activates the ERK and JNK kinase pathways by phosphorylation of MAP2K1 and MAP2K4. Activates CHUK and IKBKB, the central protein kinases of the NF-kappa-B pathway
Mitogen-activated protein kinase kinase kinase 14 (MAP3K14, UniProt Q99558), EC 2.7.11.25. Lymphotoxin beta-activated kinase which seems to be exclusively involved in the activation of NF-kappa-B and its transcriptional activity. Induces the processing of NF-kappa- B2/P100. Could act in a receptor-selective manner
Inhibitor of nuclear factor kappa-B kinase subunit alpha (CHUK, UniProt O15111), EC 2.7.11.10. Acts as part of the IKK complex in the conventional pathway of NF-kappa-B activation and phosphorylates inhibitors of NF-kappa-B thus leading to the dissociation of the inhibitor/NF- kappa-B complex and ultimately the degradation of the inhibitor. As part of the non-canonical pathway of NF-kappa-B activation, the MAP3K14-activated CHUK/IKKA homodimer phosphorylates NFKB2/p100 associated with RelB, inducing its proteolytic processing to NFKB2/p52 and the formation of NF-kappa-B RelB-p52 complexes. Also phosphorylates NCOA3. Phosphorylates 'Ser-10' of histone H3 at NF- kappa-B-regulated promoters during inflammatory responses triggered by cytokines

Regulation:
[TLR4,TRAF6,MYD88,IRAK1 Complex:lipopolysaccharide] activates (+) CHUK,MAP3K14,MAP3K1 Complex
TNF,TNFR,FADD,TRADD,RIPK1,TRAF6 Complex activates (+) CHUK,MAP3K14,MAP3K1 Complex
IL1R1,TRAF6,MYD88,P51617,IL1A Complex activates (+) CHUK,MAP3K14,MAP3K1 Complex
TAB1,MAP3K7 Complex activates (+) CHUK,MAP3K14,MAP3K1 Complex
CHUK,MAP3K14,MAP3K1 Complex activates (+) IKBKB,IKBKG,CHUK Complex